Pantothenate kinase 1 (Pantothenate kinase CAB1, CAB1, UniProt Q04430)

Organism: Saccharomyces cerevisiae S288C
EC: 2.7.1.33
Copies in the complex: 2

Function
Plays a role in the physiological regulation of the intracellular CoA concentration.